SynGO synapse annotation of Wasl
Organism: Rattus norvegicus
Type: Gene Ontology causal activity model
Rationale: Fig.1: "N-WASP localizes to spines and functional, excitatory synapses in hippocampal neurons" - Literal: "As shown in the higher magnification images, N-WASP puncta were in close apposition to the presynaptic marker SV2, suggesting it was in postsynaptic terminals (Fig. 1A). Consistent with this, N-WASP puncta almost completely merged with the postsynaptic marker PSD-95 (Fig. 1A), indicating that N-WASP localizes to the postsynaptic side of excitatory synapses.". Experimental description: Cell Culture and Transfection-Hippocampal low density cultures were prepared as described previously (18). Reference 18 is entitled: Rat Hippocampal Neurons in Low-density Culture (Banker, G., and Goslin, K., eds) pp. 339-370, MIT Press, Cambridge, MA 8/2/2018 Pim - Species of overexpressed N-Wasp is not stated in the paper. Annotation was made based on the endogenous N-Wasp protein.
Gene products: Wasl

Annotated activities:
1. activity of Wasl [PMID 18430734]
   occurs in: postsynapse (part of glutamatergic synapse (part of hippocampal formation)) [PMID 18430734]